A compound

[Properties]
Formula: C6H12O6
Exact mass: 180.0634
Mol weight: 180.16

[Classification]
Compounds with biological roles > Carbohydrates > Monosaccharides > Aldoses

Name of this compound: D-Gulose
KEGG compound C06465
Also called: D-gulo-Hexose

[Cross-references]
CAS: 4205-23-6
PubChem: 8697
PDB-CCD: 4GL[PDBj] GL0[PDBj]
NIKKAJI: J342.468E
